Type: protein
Organism: Homo sapiens

Targets:
1. [this protein] up-regulates the activity of Pyrimidine biosynthesis (phenotype) (indirect). PMID 15096496
2. [this protein] up-regulates the quantity of carbamoyl phosphate(2-) (small molecule) by chemical modification. PMID 15096496
3. [this protein] down-regulates the quantity of glutamine (small molecule) by chemical modification. PMID 15096496

Regulator: CPS1
Identifier: P31327
Protein name: Carbamoyl-phosphate synthase [ammonia], mitochondrial